Pathway figure: Methylene-tetrahydrofolate reductase contributes to allergic airway disease
Paper: Methylene-tetrahydrofolate reductase contributes to allergic airway disease. Kenneth R. Eyring, et al. PLoS One. 2018;13(1):e0190916. PMC5766142, F6
Possible Homo sapiens genes, matched automatically to the figure's text: MYL10, EPHB6, MC4R, OPRM1, STAG3, OSBP, LASP1, GRK6, MLF2, NFKBIE, MAPK11, RNF31, RPL13, TRIO, IL9R, ASB4, GPR132, STAC3
Possible Mus musculus genes, matched automatically to the figure's text: Pcnx1, Myl10, Mylpf, mic, Ephb6, Mc4r, Oprm1, Stag3, Osbp, Lasp1, Grk6, Mlf2, Nfkbie, Mapk11, Rnf31, Rpl13, Trio, Il9r, Asb4, Gpr132, Stac3

Caption: Methylation changes directly correlated with transcriptional activity. Methylation-expression relationships were measured by beta regression of differentially methylated regions (DMRs, uncorrected p-value <0.05, n = 6,927) associated with HDM-treated C57BL/6Mthfr-/- mice and all expression probes found within 1Mb of each DMR. Ingenuity Pathway Analysis (IPA) on the 503 significant methylation-expression correlations (adjusted p-value <0.05) identified a significant inflammatory response network (score = 52). Green indicates lower methylation or expression and red indicates higher methylation or expression in HDM-treated C57BL/6Mthfr-/- mice. Methylation values are colored based on relative methylation change between HDM-treated C57BL/6Mthfr-/- and HDM-treated C57BL/6 mice; colors of expression values are based on fold change between HDM-treated C57BL/6Mthfr-/- and HDM-treated C57BL/6 mice. Molecule shapes: horizontal oval = transcriptional regulator; vertical oval = transmembrane receptor; diamond = enzyme; up triangle = phosphatase; down triangle = kinase; trapezoid = transporter; circle = other; double circle = group; rectangle = G-protein coupled receptor. This analysis was restricted to only direct relationships. The network score is based on the hypergeometric distribution, and is calculated with the right-tailed Fisher’s exact test to identify enrichment of correlated methylated/expressed genes in the network relative to IPA database. The other network with a score greater than 40 is shown in .
